Organism: Mus musculus
Source: miRTarBase
Content: experimentally tested microRNA to target interactions; genes are those of the organism named

Repressed targets with strong evidence (1):
- Ncf1 (neutrophil cytosolic factor 1): Luciferase reporter assay, qRT-PCR, Western blot (site CUCACACAGGCAUAUAUGCAG, CUCACACAGGCAUAUCCAUAG); PMID 26503985

Weak evidence from HITS-CLIP, PMID 19536157 (2):
Abca6, Cdk12

Weak evidence from HITS-CLIP, PMID 21258322 (6):
- Tnfrsf10b (tumor necrosis factor receptor superfamily, member 10b)
- Zfp488 (zinc finger protein 488)
- Zfp300 (zinc finger protein 300)
- Gjc3 (gap junction protein, gamma 3)
- Ikzf2 (IKAROS family zinc finger 2)
- Il5ra (interleukin 5 receptor, alpha)

Weak evidence from HITS-CLIP, PMID 23142080 (1):
- Sel1l (sel-1 suppressor of lin-12-like (C. elegans))

Weak evidence from HITS-CLIP, PMID 23597149 (3):
Zfp92 Igf2 Slc1a2

Weak evidence from HITS-CLIP, PMID 25083871 (14):
- Akap7 (A kinase anchor protein 7)
- Ccdc82 (coiled-coil domain containing 82)
- Cd200r1 (CD200 receptor 1)
- Cysltr1 (cysteinyl leukotriene receptor 1)
- Dnm3 (dynamin 3)
- Fbxl17 (F-box and leucine-rich repeat protein 17)
- Fndc1 (fibronectin type III domain containing 1)
- Grhl3 (grainyhead like transcription factor 3)
- Gskip (GSK3B interacting protein)
- Irx2 (Iroquois homeobox 2)
- Tbx22 (T-box 22)
- Tll1 (tolloid-like)
- Tnrc6b (trinucleotide repeat containing 6b)
- Wnt7a (WNT family member 7A)

microRNA: mmu-miR-448-3p
